Organism: Homo sapiens

Regulation collected from pathway and interaction resources:
- E2F4 (Transcription factor E2F4) regulates transcription of [this gene product] [HTRIdb; PMID 17531812]

Intercellular roles and location: intracellular, transmembrane

Target: MS4A14
Identifier: Q96JA4
Protein name: Membrane-spanning 4-domains subfamily A member 14